Reaction: ITP + beta-D-mannose = IDP + alpha-D-mannose 6-phosphate + H(+)
Mass and charge balanced.

The same reaction in each source database:
- ModelSEED: ITP + beta-D-Mannose = H+ + IDP + D-mannose-6-phosphate

Names: ITP:D-mannose 6-phosphotransferase; R01327; hexokinase
EC numbers: 2.7.1.1 (hexokinase)
Source identifiers: ModelSEED rxn15176
MetaNetX MNXR173181
